MNXR109920: R05890

Reaction: Isoalangiside (MNXM11909) = Demethylisoalangiside (MNXM7270)
Not balanced or not checked.
Compounds:
- Isoalangiside (MNXM11909; chebi:5980), C25H31NO10, charge 0, SMILES C=C[C@H]1[C@H](O[C@@H]2O[C@H](CO)[C@@H](O)[C@H](O)[C@H]2O)OC=C2C(=O)N3CCC4=C(C=C(O)C(OC)=C4)[C@@H]3C[C@H]21
- Demethylisoalangiside (MNXM7270; chebi:4397), C24H29NO10, charge 0, SMILES C=C[C@H]1[C@H](O[C@@H]2O[C@H](CO)[C@@H](O)[C@H](O)[C@H]2O)OC=C2C(=O)N3CCC4=C(C=C(O)C(O)=C4)[C@@H]3C[C@H]21

The same reaction in each source database:
- KEGG R05890: Demethylisoalangiside <=> Isoalangiside
- ModelSEED rxn04119 (R05890): Demethylisoalangiside = Isoalangiside
